One subsystem of rhto, a genome-scale metabolic model of Rhodotorula toruloides: 2 reactions and 3 genes.

1. fatty acyl-CoA transport via ABC system (C18:2)
   linoleoyl-CoA [cytoplasm] + ATP [cytoplasm] + H2O [cytoplasm] => linoleoyl-CoA [peroxisome] + ADP [cytoplasm] + H+ [cytoplasm] + phosphate [cytoplasm]
   Genes: RHTO_04105 or RHTO_06195
   Note: Included by getModelFromHomology

2. octadecenoate (n-C18:1) transport, cytoplasm-peroxisome
   linoleate [cytoplasm] <=> linoleate [peroxisome]
   Genes: RHTO_03603
   Note: Included by getModelFromHomology

Genes: RHTO_04105, RHTO_06195, RHTO_03603

Subsystem: Transport, peroxisome